MNXR112759: nogalavinone:NADP+ 7-oxidoreductase

Reaction: nogalaviketone + 2 H(+) + NADPH = Nogalavinone + NADP(+)
Mass and charge balanced.
Compounds:
- nogalaviketone (MNXM12475; chebi:84342), C21H15O8, charge -1, SMILES COC(=O)[C@@H]1C2=CC3=C(C(=O)C4=C(O)C=CC=C4C3=O)C([O-])=C2C(=O)C[C@]1(C)O
- H(+) (MNXM1; mnx:PROTON), H, charge 1, SMILES [H+]
- NADPH (MNXM738702; chebi:57783), C21H26N7O17P3, charge -4, SMILES NC(=O)C1=CN([C@@H]2O[C@H](COP(=O)([O-])OP(=O)([O-])OC[C@H]3O[C@@H](N4C=NC5=C4N=CN=C5N)[C@H](OP(=O)([O-])[O-])[C@@H]3O)[C@@H](O)[C@H]2O)C=CC1
- Nogalavinone (MNXM12476; chebi:81875), C21H18O8, charge 0, SMILES COC(=O)[C@@H]1C2=CC3=C(C(=O)C4=C(O)C=CC=C4C3=O)C(O)=C2[C@@H](O)C[C@]1(C)O
- NADP(+) (MNXM5; chebi:58349), C21H25N7O17P3, charge -3, SMILES NC(=O)C1=CC=C[N+]([C@@H]2O[C@H](COP(=O)([O-])OP(=O)([O-])OC[C@H]3O[C@@H](N4C=NC5=C4N=CN=C5N)[C@H](OP(=O)([O-])[O-])[C@@H]3O)[C@@H](O)[C@H]2O)=C1
EC numbers: 1.1.1.-

The same reaction in each source database:
- KEGG R09329 (nogalavinone:NADP+ 7-oxidoreductase): Nogalaviketone + NADPH + H+ <=> Nogalavinone + NADP+
- ModelSEED rxn16170 (nogalavinone:NADP+ 7-oxidoreductase; R09329): NADPH + H+ + Nogalaviketone = NADP + Nogalavinone
